Data on one enzyme class from the literature (BRENDA)
Natural substrates and products in Zymomonas mobilis: guanine34 in tRNA + queuine -> queuine34 in tRNA + guanine (catalyses a base-exchange reaction that leads to anticodon modifications of certain tRNAs) [Brenk 2003]; guanine34 in tRNA + queuine -> queuine34 in tRNA + guanine [Barandun 2013]
Substrates and products in Zymomonas mobilis: guanine34 in tRNA + queuine -> queuine34 in tRNA + guanine [Brenk 2003]
Inhibitors (-) in Zymomonas mobilis: 2,6-diamino-8-[[(1H-imidazol-2-yl)sulfanyl]methyl]quinazolin-4(3H)-one [Brenk 2003]; 2-butyl-5,6-dihydro-1H-imidazo[4,5-d]pyridazine-4,7-dione [Brenk 2003]; 4-aminophthalhydrazide [Brenk 2003]; 5,7-diamino-2,3-dihydro-phthalazine-1,4-dione [Brenk 2003]; 4-(2-phenylethyl)-1,7-dihydro-8H-imidazo[4,5-g]quinazolin-8-one [Meyer 2006]; 6-amino-3-(2-phenylethyl)-3,7-dihydro-8H-imidazo[4,5-g]quinazolin-8-one [Meyer 2006]; 6-amino-3-benzyl-3,7-dihydro-8H-imidazo[4,5-g]quinazolin-8-one [Meyer 2006]; 6-amino-4-(2-phenylethyl)-1,7-dihydro-8H-imidazo[4,5-g]quinazolin-8-one [Meyer 2006]; 6-amino-4-phenyl-1,7-dihydro-8H-imidazo[4,5-g]quinazolin-8-one [Meyer 2006]; 6-amino-4-[2-(4-methylphenyl)ethyl]-1,7-dihydro-8H-imidazo[4,5-g]quinazolin-8-one [Meyer 2006]; 6-amino-4-[2-(methoxyphenyl)ethyl]-1,7-dihydro-8H-imidazo[4,5-g]quinazolin-8-one [Meyer 2006]; 6-aminoimidazol[4,5-g]quinazolin-8(7H)-one [Meyer 2006]; design, synthesis, and in vitro evaluation of novel tricyclic TGT inhibitors based on the lin-benzoguanine scaffold [Meyer 2006]
Ki in Zymomonas mobilis: 0.001 mM for 6-amino-4-(2-phenylethyl)-1,7-dihydro-8H-imidazo[4,5-g]quinazolin-8-one (37°C, pH 7.3, Kic) [Meyer 2006]; 0.0028 mM for 4-(2-phenylethyl)-1,7-dihydro-8H-imidazo[4,5-g]quinazolin-8-one (37°C, pH 7.3) [Meyer 2006]; 0.0037 mM for 6-amino-4-[2-(methoxyphenyl)ethyl]-1,7-dihydro-8H-imidazo[4,5-g]quinazolin-8-one (37°C, pH 7.3, Kic) [Meyer 2006]; 0.0041 mM for 6-aminoimidazol[4,5-g]quinazolin-8(7H)-one (37°C, pH 7.3, Kic) [Meyer 2006]; 0.0069 mM for 6-amino-4-[2-(4-methylphenyl)ethyl]-1,7-dihydro-8H-imidazo[4,5-g]quinazolin-8-one (37°C, pH 7.3, Kic) [Meyer 2006]; 0.0073 mM for 6-amino-3-(2-phenylethyl)-3,7-dihydro-8H-imidazo[4,5-g]quinazolin-8-one (37°C, pH 7.3, Kic) [Meyer 2006]; 0.0079 mM for 6-aminoimidazol[4,5-g]quinazolin-8(7H)-one (37°C, pH 7.3, Kiu) [Meyer 2006]; 0.015 mM for 6-amino-3-benzyl-3,7-dihydro-8H-imidazo[4,5-g]quinazolin-8-one (37°C, pH 7.3, Kic) [Meyer 2006]; 0.029 mM for 6-amino-4-phenyl-1,7-dihydro-8H-imidazo[4,5-g]quinazolin-8-one (37°C, pH 7.3, Kic) [Meyer 2006]
KM in Zymomonas mobilis: 0.00036 mM for guanine34 in tRNA (mutant enzyme Y106F) [Brenk 2003]; 0.00038 mM for guanine (wild-type enzyme) [Brenk 2003]; 0.001 mM for guanine34 in tRNA (wild-type enzyme) [Brenk 2003]; 0.0013 mM for guanine (mutant enzyme Y106F) [Brenk 2003]
kcat in Zymomonas mobilis: 0.004 s-1 for guanine (mutant enzyme Y106F) [Brenk 2003]; 0.005 s-1 for guanine34 in tRNA (mutant enzyme Y106F) [Brenk 2003]; 0.011 s-1 for guanine (wild-type enzyme) [Brenk 2003]; 0.014 s-1 for guanine34 in tRNA (wild-type enzyme) [Brenk 2003]
Variants in Zymomonas mobilis: Y106F (2.8fold decrease in turnover-number for guanine and tRNA, 2.8fold decrease in Km-value for tRNA, 3.4fold increase in turnover-number for guanine, in contrast to Phe106 the residue Tyr106 is hydrogen bonded in the ligand-free structure, this is not the reason for the kinetic difference, other structurally less evident factors are responsible for this behaviour) [Brenk 2003]
Crystal structure in Zymomonas mobilis: wild-type and mutant enzyme Y106F, hanging drop method, crystals with a size of approximately 0.7 * 0.7 * 0.2 mm grew within five to seven days [Brenk 2003]; in complex with 6-amino-4-{2-[(benzylamino)amino]ethyl}-2-[(2-phenylethyl)amino]-1,7-dihydro-8H-imidazo[4,5-g]quinazolin-8-one trihydrochloride, hanging drop vapor diffusion method [Barandun 2013]
Natural substrates and products in Homo sapiens: the 60000 Da subunit of the enzyme plays a role in colon carcinogenesis [Ishiwata 2004]; guanine34 in tRNA + queuine -> queuine34 in tRNA + guanine [Alqasem 2020, Biela 2013]; higher expression of the subunit TGT60KD in cancer cells than in normal cells. The expression levels of the TGT60KD subunit regulate enzyme activity and the level of queuosine. TGT60KD plays significant roles in carcinogenesis [Ishiwata 2001]
Substrates and products in Homo sapiens: [tRNATyr]queuine + guanine -> [tRNATyr]-guanine + queuine (human TGT is composed of a catalytic subunit, QTRT1, and QTRTD1, not USP14. QTRTD1 is the salvage enzyme that generates free queuine from QMP) [Chen 2010]; guanine34 in tRNA + queuine -> queuine34 in tRNA + guanine (human tyrosyl tRNA Tyr. The eukaryotic tRNA-guanine transglycosylase enzyme inserts queuine into tRNA via a sequential bi-bi mechanism) [Alqasem 2020]
Activators (+) in Homo sapiens: QTRT1 subunit is responsible for the transglycosylase activity. Transglycosylase activity of QTRT1 is only observed when QTRT1 and QTRTD1 are coexpressed and copurified [Chen 2010]
Function in Homo sapiens: malfunction (QTRT1 deficiency in human breast cancer cells can change the functions of regulation genes, which are critical in cell proliferation, tight junction formation, and migration in human breast cancer cells. The relative abundance of bacteria in tumors induced from wild type cells is significantly higher than those of QTRT1 deficiency cells) [Zhang 2020]; physiological function (the QTRT1 gene and tRNA Q-modification alter cell proliferation, junctions, and microbiome in tumors and the intestine, thus playing a critical role in breast cancer development) [Zhang 2020]
Localisation in Homo sapiens: cytosol [Ishiwata 2004]
Source tissue in Homo sapiens: colorectal cancer cell (the expression level of the 60000 Da subunit is elevated in four of five colon cancer cell lines and 83% of colon cancer tissue compared with normal tissue) [Ishiwata 2004]; colorectum (normal) [Ishiwata 2004]; MCF-7 cell [Zhang 2020]; MDA-MB-231 cell [Zhang 2020]; HPB-ALL cell [Ishiwata 2001]; HUT-78 cell [Ishiwata 2001]; JURKAT cell [Ishiwata 2001]; MOLT-4F cell [Ishiwata 2001]; PEER cell [Ishiwata 2001]
Variants in Homo sapiens: V233G (homology model of the human catalytic subunit shows that the mutation (Zymomonas mobilis Tgt numbering) results in a considerable gain of space in the substrate binding pocket most probably required for the accommodation of the dihydroxy-cyclopentenyl moiety of queuine) [Biela 2013]
Subunits in Homo sapiens: heterodimer [Chen 2010, Johannsson 2018]
Molecular weight in Homo sapiens: sequence identities between prokaryotic, eukaryotic and archaebacterial enzymes [Romier 1997]
pH optimum in Homo sapiens: 7.8 [Johannsson 2018]
Crystal structure in Homo sapiens: sitting-drop or hanging drop vapor diffusion technique, crystal structure of the human tRNA guanine transglycosylase catalytic subunit QTRT1 in its apo form and in complex with the queuine base [Johannsson 2018]
Cloning in Homo sapiens: hQTRT1 and ubiquitin-specific protease 14 (USP14) coexpressed in Escherichia coli [Chen 2010]; expression in Escherichia coli BL21(DE3) [Johannsson 2018]
Natural substrates and products in Oryctolagus cuniculus: guanine34 in tRNA + queuine -> queuine34 in tRNA + guanine [Farkas 1980]
Substrates and products in Oryctolagus cuniculus: guanine34 in tRNA + queuine -> queuine34 in tRNA + guanine (in the absence of queuine, this enzyme catalyzes an exchange between free guanine with guanine) [Farkas 1984]; guanine34 in tRNA + queuine -> queuine34 in tRNA + guanine (the enzyme replaces a guanine in the anticodon of tRNAs for Asn, Asp, His, and Tyr. In the absence of queuine, this enzyme catalyzes an exchange between free guanine with guanine) [Farkas 1980]
Inhibitors (-) in Oryctolagus cuniculus: 2,4-Diamino-6-hydroxypyrimidine (1.2 mM, 52% inhibition of exchange between free guanine with guanine) [Farkas 1984]; 3-Deazaguanine (0.25 mM, 50% inhibition of exchange between free guanine with guanine) [Farkas 1984]; 6-methylmercaptoguanine (0.05 mM, 65% inhibition of exchange between free guanine with guanine) [Farkas 1984]; 6-thioguanine (0.05 mM, 74% inhibition of exchange between free guanine with guanine) [Farkas 1984]; 7-Deazaguanine (0.06 mM, 27% inhibition of exchange between free guanine with guanine) [Farkas 1984]; 7-methylguanine (0.05 mM, 94% inhibition of exchange between free guanine with guanine) [Farkas 1984]; 8-Azaguanine (0.05 mM, complete inhibition of exchange between free guanine with guanine) [Farkas 1984]; 8-Bromoguanine (0.05 mM, 86% inhibition of exchange between free guanine with guanine) [Farkas 1984]; 8-dimethylaminomethyl-7-deazaguanine (0.05 mM, 32% inhibition of exchange between free guanine with guanine) [Farkas 1984]; adenine (0.05 mM, 14% inhibition of exchange between free guanine with guanine) [Farkas 1984]; biopterin (0.02 mM, 39% inhibition of exchange between free guanine with guanine) [Farkas 1984]; folic acid (1.2 mM, complete inhibition of exchange between free guanine with guanine) [Farkas 1984]; isocytosine (1.2 mM, 52% inhibition of exchange between free guanine with guanine) [Farkas 1984]; lumazine (1.2 mM, 18% inhibition of exchange between free guanine with guanine) [Farkas 1984]; neplanocin A (0.1 mM, 45% inhibition of exchange between free guanine with guanine) [Farkas 1984]; pterin (0.0048 mM, 82% inhibition of exchange between free guanine with guanine) [Farkas 1984]; pterin-6-carboxylic acid (1.2 mM, 57% inhibition of exchange between free guanine with guanine) [Farkas 1984]; queuine (0.01 mM, 93% inhibition of exchange between free guanine with guanine) [Farkas 1984]; sepiapterin (0.13 mM, 33% inhibition of exchange between free guanine with guanine) [Farkas 1984]; tetrahydrobiopterin (0.02 mM, 82% inhibition of exchange between free guanine with guanine) [Farkas 1984]
Ki in Oryctolagus cuniculus: 0.000023 mM for 8-Azaguanine (pH and temperature not specified in the publication) [Farkas 1984]; 0.00009 mM for pterin (pH and temperature not specified in the publication) [Farkas 1984]; 0.001 mM for 7-methylguanine (pH and temperature not specified in the publication) [Farkas 1984]; 0.011 mM for folic acid (pH and temperature not specified in the publication) [Farkas 1984]; 0.054 mM for 7-Deazaguanine (pH and temperature not specified in the publication) [Farkas 1984]; 0.1 mM for neplanocin A (pH and temperature not specified in the publication) [Farkas 1984]; 0.25 mM for 3-Deazaguanine (pH and temperature not specified in the publication) [Farkas 1984]
KM in Oryctolagus cuniculus: 0.0023 mM for queuine (pH and temperature not specified in the publication) [Farkas 1984]
Source tissue in Oryctolagus cuniculus: reticulocyte [Deshpande 1996, Farkas 1984, Farkas 1980]
Post-translational modification in Oryctolagus cuniculus: one subunit has a MW of 60000-61000 Da as determined by SDS-PAGE and 55921 Da calculated from nucleotide sequence, this suggests that the protein is posstranslationally modified [Deshpande 1996]
Cloning in Oryctolagus cuniculus: cDNA sequence of the 60000 Da subunit, 55921 Da calculated from nucleotide sequence [Deshpande 1996]
Reaction and mechanism in Escherichia coli: guanine34 in tRNA + queuine = queuine34 in tRNA + guanine (ping-pong kinetic mechanism) [Goodenough-Lashua 2003]
Natural substrates and products in Escherichia coli: key enzyme involved in the incorporation of the modified base queuine into tRNA [Kung 1998]
Substrates and products in Escherichia coli: tRNAqueuine + guanine -> tRNAguanine + queuine [Todorov 2006]; tRNAqueuine + hypoxanthine -> tRNAhypoxanthine + queuine [Todorov 2006]; tRNAqueuine + xanthine -> tRNAxanthine + queuine [Todorov 2006]
Inhibitors (-) in Escherichia coli: 7-methylguanine [Goodenough-Lashua 2003]; xanthine (for the mutant enzyms D143S and D143T, xanthine is competitive, with respect to guanine) [Todorov 2006]
Ki in Escherichia coli: 0.09 mM for xanthine (37°C, pH 7.3, mutant enzyme D143T) [Todorov 2006]; 0.12 mM for xanthine (37°C, pH 7.3, mutant enzyme D143S) [Todorov 2006]
KM in Escherichia coli: 0.0026 mM for xanthine (37°C, pH 7.3, mutant enzyme D143N) [Todorov 2006]; 0.0114 mM for guanine (37°C, pH 7.3, mutant enzyme D143A) [Todorov 2006]; 0.013 mM for xanthine (37°C, pH 7.3, mutant enzyme D143A) [Todorov 2006]; 0.0218 mM for guanine (37°C, pH 7.3, mutant enzyme D143N) [Todorov 2006]; 0.057 mM for guanine (37°C, pH 7.3, mutant enzyme D143S) [Todorov 2006]; 0.105 mM for guanine (37°C, pH 7.3, mutant enzyme D143T) [Todorov 2006]; 0.224 mM for xanthine (37°C, pH 7.3, wild-type enzyme) [Todorov 2006]; 0.49 mM for hypoxanthine (37°C, pH 7.3, mutant enzyme D143N) [Todorov 2006]; 0.8-11 mM for hypoxanthine (37°C, pH 7.3, wild-type enzyme) [Todorov 2006]; 1.55 mM for hypoxanthine (37°C, pH 7.3, mutant enzyme D143A) [Todorov 2006]
kcat in Escherichia coli: 0.0000055 s-1 for xanthine (37°C, pH 7.3, mutant enzyme D143A) [Todorov 2006]; 0.0000088 s-1 for xanthine (37°C, pH 7.3, mutant enzyme D143N) [Todorov 2006]; 0.000069 s-1 for xanthine (37°C, pH 7.3, wild-type enzyme) [Todorov 2006]; 0.00012 s-1 for hypoxanthine (37°C, pH 7.3, mutant enzyme D143N) [Todorov 2006]; 0.00019 s-1 for hypoxanthine (37°C, pH 7.3, mutant enzyme D143A) [Todorov 2006]; 0.00297 s-1 for hypoxanthine (37°C, pH 7.3, wild-type enzyme) [Todorov 2006]
Natural substrates and products in Triticum aestivum: guanine34 in tRNA + queuine -> queuine34 in tRNA + guanine [Walden Jr. 1982]
Metals and ions in Triticum aestivum: Ba2+ (1 mM, less effective than Mg2+ in meeting the divalent ion requirement) [Walden Jr. 1982]; Ca2+ (1 mM, less effective than Mg2+ in meeting the divalent ion requirement) [Walden Jr. 1982]; Cs+ (less effective than Na+ in meeting the monovalent ion requirement) [Walden Jr. 1982]; K+ (less effective than Na+ in meeting the monovalent ion requirement) [Walden Jr. 1982]; Li+ (less effective than Na+ in meeting the monovalent ion requirement) [Walden Jr. 1982]; Mg2+ (the enzyme requires a monovalent or a divalent cation. Mg2+ is most effective in meeting the divalent cation requirement. Optimal Mg2+ concentration is 5.0 mM) [Walden Jr. 1982]; Na+ (the enzyme requires a monovalent or a divalent cation. Na+ is most effective in meeting the monovalent requirement. Optimal concentration is 114 mM) [Walden Jr. 1982]; NaCl (optimum concentration is 114 mM) [Walden Jr. 1982]; Rb+ (less effective than Na+ in meeting the monovalent ion requirement) [Walden Jr. 1982]; Sr2+ (1 mM, less effective than Mg2+ in meeting the divalent ion requirement) [Walden Jr. 1982]
Inhibitors (-) in Triticum aestivum: 7-(aminomethyl)-7-deazaguanine (0.01 mM, 28% inhibition) [Walden Jr. 1982]; Cd2+ (10 mM) [Walden Jr. 1982]; Co2+ (10 mM) [Walden Jr. 1982]; Cu2+ (10 mM) [Walden Jr. 1982]; Mn2+ (10 mM) [Walden Jr. 1982]; Ni2+ (10 mM) [Walden Jr. 1982]; Pb2+ (10 mM) [Walden Jr. 1982]; queuine [Walden Jr. 1982]; Zn2+ (10 mM) [Walden Jr. 1982]
Ki in Triticum aestivum: 0.000095 mM for queuine (pH and temperature not specified in the publication) [Walden Jr. 1982]
KM in Triticum aestivum: 0.00006 mM for guanine (pH and temperature not specified in the publication) [Walden Jr. 1982]
Source tissue in Triticum aestivum: plant embryo [Walden Jr. 1982]
Subunits in Triticum aestivum: dimer (2 * 68000, SDS-PAGE) [Walden Jr. 1982]
Molecular weight in Triticum aestivum: 140000 Da (gel filtration) [Walden Jr. 1982]
pH optimum in Triticum aestivum: 7.6 [Walden Jr. 1982]
Natural substrates and products in Rattus norvegicus: guanine34 in tRNA + queuine -> queuine34 in tRNA + guanine [Shindo-Okada 1980]
Substrates and products in Rattus norvegicus: guanine34 in tRNA + 7-(aminomethyl)-7-deazaguanine -> 7-(aminomethyl)-7-deazaguanine34 in tRNA + guanine (the affinity of the rat liver tRNA-guanine transglycosylase for queuine is much greater than that for 7-(aminomethyl)-7-deazaguanine and guanine) [Shindo-Okada 1980]; guanine34 in tRNA + queuine -> queuine34 in tRNA + guanine (the affinity of the rat liver tRNA-guanine transglycosylase for queuine is much greater than that for 7-(aminomethyl)-7-deazaguanine and guanine) [Shindo-Okada 1980]
Metals and ions in Rattus norvegicus: not stimulated by Mg2+ [Shindo-Okada 1980]
KM in Rattus norvegicus: 0.00029 mM for queuine (pH 7.5, 37°C) [Shindo-Okada 1980]; 0.0021 mM for 7-(aminomethyl)-7-deazaguanine (pH 7.5, 37°C) [Shindo-Okada 1980]
Source tissue in Rattus norvegicus: liver [Shindo-Okada 1980]; Morris hepatoma 7316A cell [Shindo-Okada 1980]
Molecular weight in Rattus norvegicus: 80000 Da (gel filtration) [Shindo-Okada 1980]
pH optimum in Rattus norvegicus: 7.3 [Shindo-Okada 1980]
pH range in Rattus norvegicus: 7-7.5 (pH 7.0: more than 80% of maximal activity, pH 7.5: more than 80% of maximal activity) [Shindo-Okada 1980]
Storage in Rattus norvegicus: -20°C, 50% glycerol, no loss of activity after 10 months [Shindo-Okada 1980]
Natural substrates and products in Mus musculus: guanine34 in tRNA + queuine -> queuine34 in tRNA + guanine (the enzyme is responsible for the formation of queuosine in the anticodon loop (position 34) of tRNAAsp, tRNAAsn, tRNAHis, and tRNATyr) [Boland 2009]
Substrates and products in Mus musculus: guanine34 in tRNA + queuine -> queuine34 in tRNA + guanine [Farkas 1984]; guanine34 in tRNA + queuine -> queuine34 in tRNA + guanine (formation of queuosine in the anticodon loop (position 34) of tRNAAsp, tRNAAsn, tRNAHis, and tRNATyr) [Boland 2009]
KM in Mus musculus: 0.0023 mM for queuine (pH and temperature not specified in the publication) [Farkas 1984]
Function in Mus musculus: metabolism (the enzyme is responsible for the formation of queuosine in the anticodon loop (position 34) of tRNAAsp, tRNAAsn, tRNAHis, and tRNATyr) [Boland 2009]
Localisation in Mus musculus: mitochondrion [Boland 2009]
Source tissue in Mus musculus: fibroblast (L-M cell) [Farkas 1984]
Molecular weight in Mus musculus: sequence identities between prokaryotic, eukaryotic and archaebacterial enzymes [Romier 1997]
Natural substrates and products in Drosophila melanogaster: guanine34 in tRNA + queuine -> queuine34 in tRNA + guanine [Farkas 1980]
Substrates and products in Drosophila melanogaster: guanine34 in tRNA + queuine -> queuine34 in tRNA + guanine (the enzyme replaces a guanine in the anticodon of tRNAs for Asn, Asp, His, and Tyr. In the absence of queuine, this enzyme catalyzes an exchange between free guanine with guanine) [Farkas 1980]
Source tissue in Drosophila melanogaster: larva (the enzyme activity is present in third instar larvae and adult flies but is absent in late pupae) [Farkas 1980]; pupa (the enzyme activity is present in third instar larvae and adult flies but is absent in late pupae) [Farkas 1980]
pH optimum in Drosophila melanogaster: 7.4 [Farkas 1980]
pH range in Drosophila melanogaster: 6.2-7.8 (pH 6.2: about 50% of maximal activity, pH 7.8: about 50% of maximal activity) [Farkas 1980]
Substrates and products in Xenopus laevis: dihydroqueuine + tRNAguanine -> guanine + tRNAdihydroqueuine [Haumont 1987]; guanine34 in tRNA + queuine -> queuine34 in tRNA + guanine (nucleosides in position 36, 37 and 38 influence the efficiency of conversion of G-34 to queuosine-34) [Haumont 1987]
Source tissue in Xenopus laevis: oocyte [Haumont 1987, Carbon 1983]
Natural substrates and products in Shigella flexneri: the enzyme is required for virulence [Goodenough-Lashua 2003]
Molecular weight in Shigella flexneri: sequence identities between prokaryotic, eukaryotic and archaebacterial enzymes [Romier 1997]
Application in Shigella flexneri: medicine (the enzyme is required for pathogenicity in Shigella flexneri and therefor is a potentially novel antibacterial target) [Goodenough-Lashua 2003]
Molecular weight in Caenorhabditis elegans / Haemophilus influenzae / Helicobacter pylori / Synechocystis sp. / Thermotoga maritima: sequence identities between prokaryotic, eukaryotic and archaebacterial enzymes [Romier 1997]

Enzyme: EC 2.4.2.64: tRNA-guanosine34 queuine transglycosylase.
Synonyms: guanine,queuine-tRNA transglycosylase, QTRT1, QTRT2, QTRTD1, queuine tRNA-ribosyltransferase 1, queuine tRNA-ribosyltransferase domain-containing 1, TGT, tRNA-guanine transglycosidase, tRNA-guanine transglycosylase
MetaCyc pathways: queuosine biosynthesis II (queuine salvage)
Protein in Zymomonas mobilis: tgt (P28720) (wild-type and Y106F mutant) [Brenk 2003]; tgt (P28720) [Barandun 2013]; studied in [Meyer 2006]
Names used in Zymomonas mobilis: TGT [Brenk 2003, Barandun 2013]; tRNA-guanine transglycosylase [Brenk 2003]; tRNA-guanine transglycosidase [Barandun 2013]
Protein in Homo sapiens: QTRT1 (Q9BXR0) [Chen 2010]; QTRT1 (Q9BXR0), QTRT2 (Q9H974) (Q9BXR0: catalytic subunit 1 (QTRT1), Q9H974: accessory subunit 2 (QTRT2)) [Johannsson 2018, Zhang 2020, Alqasem 2020, Biela 2013]; studied in [Ishiwata 2004, Romier 1997, Ishiwata 2001]
Names used in Homo sapiens: QTRT1 [Chen 2010]; QTRTD1 [Chen 2010]; queuine tRNA-ribosyltransferase 1 [Chen 2010]; queuine tRNA-ribosyltransferase domain-containing 1 [Chen 2010]; TGT [Chen 2010, Ishiwata 2004]; tRNA-guanine transglycosylase [Chen 2010]; QTRT1 (gene name, catalytic subunit 1) [Johannsson 2018, Zhang 2020]; QTRT2 (gene name, accessory subunit 2) [Johannsson 2018, Zhang 2020]
Protein in Oryctolagus cuniculus: studied in [Deshpande 1996, Farkas 1984, Farkas 1980]
Protein in Escherichia coli: studied in [Kung 1998, Goodenough-Lashua 2003, Todorov 2006]
Names used in Escherichia coli: TGT [Todorov 2006]; tRNA-guanine transglycosylase [Todorov 2006]
Protein in Triticum aestivum: studied in [Walden Jr. 1982]
Names used in Triticum aestivum: guanine,queuine-tRNA transglycosylase [Walden Jr. 1982]
Protein in Rattus norvegicus: studied in [Shindo-Okada 1980]
Protein in Mus musculus: Qtrt1 (Q9JMA2), Qtrt2 (B8ZXI1) (Q9JMA2: catalytic subunit 1 (QTRT1), B8ZXI1: accessory subunit 2 (QTRT2)) [Farkas 1984, Boland 2009]; studied in [Romier 1997]
Protein in Drosophila melanogaster: studied in [Farkas 1980]
Protein in Xenopus laevis: studied in [Haumont 1987, Carbon 1983]
Protein in Shigella flexneri: studied in [Goodenough-Lashua 2003, Romier 1997]
Protein in Caenorhabditis elegans / Haemophilus influenzae / Helicobacter pylori / Synechocystis sp. / Thermotoga maritima: studied in [Romier 1997]

References:
[Haumont 1987] Haumont, E.; Droogmans, L.; Grosjean, H. Enzymatic formation of queuosine and of glycosyl queuosine in yeast tRNAs microinjected into Xenopus laevis oocytes. The effect of the anticodon loop sequence (1987), Eur. J. Biochem., 168, 219-225.
[Kung 1998] Kung, F.L.; Garcia, G.A. tRNA-guanine transglycosylase from Escherichia coli: recognition of full-length 'queuine-cognate' tRNAs (1998), FEBS Lett., 431, 427-432.
[Deshpande 1996] Deshpande, K.L.; Seubert, P.H.; Tillman, D.M.; Farkas, W.R.; Katze, J.R. Cloning and characterization of cDNA encoding the rabbit tRNA-guanine transglycosylase 60-kilodalton subunit (1996), Arch. Biochem. Biophys., 326, 1-7.
[Goodenough-Lashua 2003] Goodenough-Lashua, D.M.; Garcia, G.A. tRNA-guanine transglycosylase from E. coli: a ping-pong kinetic mechanism is consistent with nucleophilic catalysis (2003), Bioorg. Chem., 31, 331-344.
[Brenk 2003] Brenk, R.; Stubbs, M.T.; Heine, A.; Reuter, K.; Klebe, G. Flexible adaptations in the structure of the tRNA-modifying enzyme tRNA-guanine transglycosylase and their implications for substrate selectivity, reaction mechanism and structure-based drug design (2003), ChemBioChem, 4, 1066-1077.
[Todorov 2006] Todorov, K.A.; Garcia, G.A. Role of aspartate 143 in Escherichia coli tRNA-guanine transglycosylase: alteration of heterocyclic substrate specificity (2006), Biochemistry, 45, 617-625.
[Chen 2010] Chen, Y.C.; Kelly, V.P.; Stachura, S.V.; Garcia, G.A. Characterization of the human tRNA-guanine transglycosylase: Confirmation of the heterodimeric subunit structure (2010), RNA, 16, 958-968.
[Barandun 2013] Barandun, L.J.; Immekus, F.; Kohler, P.C.; Ritschel, T.; Heine, A.; Orlando, P.; Klebe, G.; Diederich, F. High-affinity inhibitors of Zymomonas mobilis tRNA-guanine transglycosylase through convergent optimization (2013), Acta Crystallogr. Sect. D, 69, 1798-1807.
[Shindo-Okada 1980] Shindo-Okada, N.; Okada, N.; Ohgi, T.; Goto, T.; Nishimura, S. Transfer ribonucleic acid guanine transglycosylase isolated from rat liver (1980), Biochemistry, 19, 395-400 .
[Farkas 1984] Farkas, W.; Jacobson, K.; Katze, J. Substrate and inhibitor specificity of tRNA-guanine ribosyltransferase (1984), Biochim. Biophys. Acta, 781, 64-75 .
[Johannsson 2018] Johannsson, S.; Neumann, P.; Ficner, R. Crystal structure of the human tRNA guanine transglycosylase catalytic subunit QTRT1 (2018), Biomolecules, 8, 81 .
[Ishiwata 2004] Ishiwata, S.; Ozawa, Y.; Katayama, J.; Kaneko, S.; Shindo, H.; Tomioka, Y.; Ishiwata, T.; Asano, G.; Ikegawa, S.; Mizugaki, M. Elevated expression level of 60-kDa subunit of tRNA-guanine transglycosylase in colon cancer (2004), Cancer Lett., 212, 113-119 .
[Zhang 2020] Zhang, J.; Lu, R.; Zhang, Y.; Matuszek, Z.; Zhang, W.; Xia, Y.; Pan, T.; Sun, J. tRNA queuosine modification enzyme modulates the growth and microbiome recruitment to breast tumors (2020), Cancers (Basel), 12, 628 .
[Alqasem 2020] Alqasem, M.; Fergus, C.; Southern, J.; Connon, S.; Kelly, V. The eukaryotic tRNA-guanine transglycosylase enzyme inserts queuine into tRNA Via a sequential bi-bi mechanism (2020), Chem. Commun. (Camb.), 56, 3915-3918 .
[Carbon 1983] Carbon, P.; Haumont, E.; Fournier, M.; de Henau, S.; Grosjean, H. Site-directed in vitro replacement of nucleosides in the anticodon loop of tRNA application to the study of structural requirements for queuine insertase activity (1983), EMBO J., 2, 1093-1097 .
[Romier 1997] Romier, C.; Meyer, J.E.W.; Suck, D. Slight sequence variations of a common fold explain the substrate specificities of tRNA-guanine transglycosylases from the three kingdoms (1997), FEBS Lett., 416, 93-98 .
[Meyer 2006] Meyer, E.A.; Donati, N.; Guillot, M.; Schweizer, W.B.; Diederich, F.; Stengl, B.; Brenk, R.; Reuter, K.; Klebe, G. Synthesis, biological evaluation, and crystallographic studies of extended guanine-based (lin-benzoguanine) inhibitors for tRNA-guanine transglycosylase (TGT) (2006), Helv. Chim. Acta, 89, 573-597 .
[Farkas 1980] Farkas, W.; Bruce Jacobson, K. tRNA-guanine transglycosylase and guanine-accepting transfer RNAs of Drosophila melanogaster (1980), Insect Biochem., 10, 183-188 .
[Ishiwata 2001] Ishiwata, S.; Katayama, J.; Shindo, H.; Ozawa, Y.; Itoh, K.; Mizugaki, M. Increased expression of queuosine synthesizing enzyme, tRNA-guanine transglycosylase, and queuosine levels in tRNA of leukemic cells (2001), J. Biochem., 129, 13-17 .
[Walden Jr. 1982] Walden Jr., T.; Howes, N.; Farkas, W. Purification and properties of guanine, queuine-tRNA transglycosylase from wheat germ (1982), J. Biol. Chem., 257, 13218-13222 .
[Boland 2009] Boland, C.; Hayes, P.; Santa-Maria, I.; Nishimura, S.; Kelly, V. Queuosine formation in eukaryotic tRNA occurs via a mitochondria-localized heteromeric transglycosylase (2009), J. Biol. Chem., 284, 18218-18227 .
[Biela 2013] Biela, I.; Tidten-Luksch, N.; Immekus, F.; Glinca, S.; Nguyen, T.; Gerber, H.; Heine, A.; Klebe, G.; Reuter, K. Investigation of specificity determinants in bacterial tRNA-guanine transglycosylase reveals queuine, the substrate of its eucaryotic counterpart, as inhibitor (2013), PLoS ONE, 8, e64240 .